Equation: trans-4-hydroxy-L-proline + a quinone = (3R,5S)-1-pyrroline-3-hydroxy-5-carboxylate + a quinol + H(+)
Left side:
- trans-4-hydroxy-L-proline [trans-4-hydroxy-L-proline zwitterion]: CHEBI:58375; formula C5H9NO3, charge 0; SMILES O=C([O-])[C@@H]1C[C@@H](O)C[NH2+]1
- a quinone [1,4-benzoquinones]: CHEBI:132124; formula C6O2R4, charge 0; SMILES [1*]C1=C([2*])C(=O)C([3*])=C([4*])C1=O
Right side:
- (3R,5S)-1-pyrroline-3-hydroxy-5-carboxylate: CHEBI:62612; formula C5H6NO3, charge -1; SMILES O=C([O-])[C@@H]1C[C@@H](O)C=N1
- a quinol [hydroquinones]: CHEBI:24646; formula C6H2O2R4, charge 0; SMILES [1*]c1c([2*])c(O)c([3*])c([4*])c1O
- H(+) [hydron]: CHEBI:15378; formula H, charge 1; SMILES [H+]
Reaction SMILES (left to right): O=C([O-])[C@@H]1C[C@@H](O)C[NH2+]1.[1*]C1=C([2*])C(=O)C([3*])=C([4*])C1=O>>O=C([O-])[C@@H]1C[C@@H](O)C=N1.[1*]C1=C(O)C([4*])=C([3*])C(O)=C1[2*].[H+]
Status: approved, chemically balanced.
General form of 1 reaction(s):
- ubiquinone-10 + trans-4-hydroxy-L-proline = (3R,5S)-1-pyrroline-3-hydroxy-5-carboxylate + ubiquinol-10 + H(+) (RHEA:52516)

Enzymes curated in Swiss-Prot (5 proteins, 5 organisms):
- Homo sapiens (Human): PRODH2 (Q9UF12; experimental; PMID:25697095)
- Bos taurus (Bovine): PRODH2 (A6QQ74; by similarity)
- Mus musculus (Mouse): Prodh2 (Q8VCZ9; by similarity)
- Rattus norvegicus (Rat): Prodh2 (Q2V057; by similarity)
- Xenopus laevis (African clawed frog): prodh2 (Q6PAY6; by similarity)

Literature: PMID:18287100, PMID:25697095

Enzyme classification: EC 1.5.5.3, hydroxyproline dehydrogenase
Cross-references: Reactome R-HSA-6784224.4; MetaCyc RXN66-545; KEGG R03295
Rhea entry RHEA:52512.
